UGP2 (Homo sapiens): relations recorded in HumanCyc
The pairs below are inferred automatically from reactions and complexes. Any citations are for those, not for the pair itself.

UGP2 catalyses a step that follows the step catalysed by GALT [PMID 1897530, 2011574, 5348606, 5427280, 8631325]; GDPGP1 [PMID 8631325, 21507950]; NME1 [PMID 8631325, 9119383, 9924799]; NME2 [PMID 8631325, 9119383, 9924799]; NME2P1 [PMID 8631325]; NME3 [PMID 8631325, 9119383]; NME4 [PMID 8631325, 9098850]; NME5 [PMID 8631325]; NME6 [PMID 8631325, 9119383]; NME7 [PMID 8631325]; PHKA1 [PMID 8631325]; PHKA2 [PMID 8631325]; PHKB [PMID 8631325]; PHKG1 [PMID 8631325]; PHKG2 [PMID 8631325]; PYGB [PMID 2667896, 3346228, 5348606, 5427280, 8631325, 9119383 and 1 more]; PYGL [PMID 2667896, 3346228, 5348606, 5427280, 8631325, 9119383 and 2 more]; PYGM [PMID 2667896, 3346228, 3466902, 5348606, 5427280, 8631325 and 2 more].
UGP2 catalyses a step that precedes the step catalysed by ALG5 [PMID 5348606, 5427280, 8280060, 8631325, 9119383, 10359825]; GALT [PMID 1897530, 2011574, 5348606, 5427280, 8198125, 8551426 and 2 more]; GYG1 [PMID 5348606, 5427280, 8325847, 8602861, 8631325, 9119383 and 10 more]; GYG2 [PMID 5348606, 5427280, 8602861, 8631325, 8831078, 9119383 and 10 more]; UGCG [PMID 8631325, 8643456]; UGDH [PMID 5348606, 5427280, 8631325, 9119383, 9296457, 9737970 and 1 more].